Enzyme: STK39 (serine/threonine kinase 39)
Species: Homo sapiens
Database: iPTMnet

Substrates (phosphorylation sites) (7):
- SLC12A1 (solute carrier family 12 member 1): T100 (neXtProt); T105 (neXtProt); T95 (neXtProt); S91 (SIGNOR); T100 (SIGNOR); T105 (SIGNOR); T95 (SIGNOR); S91 (UniProt); T100 (UniProt); T105 (UniProt); PMID 20091762, 21321328, 21423148
- SLC12A2 (solute carrier family 12 member 2): T203 (neXtProt); T207 (neXtProt); T212 (neXtProt); T203 (UniProt); T207 (UniProt); T212 (UniProt); PMID 16382158, 16669787, 16950202, 20091762, 21423148, 12145305
- SLC12A3 (solute carrier family 12 member 3): S91 (neXtProt); T46 (neXtProt); T55 (neXtProt); T60 (neXtProt); S91 (UniProt); T46 (UniProt); T55 (UniProt); T60 (UniProt); PMID 18270262, 20091762, 21423148
- SLC12A5 (solute carrier family 12 member 5): T1030 (UniProt); T929 (UniProt); PMID 19665974
- SLC12A6 (solute carrier family 12 member 6): T1048 (UniProt); T991 (UniProt); PMID 19665974
- SLC4A4 (solute carrier family 4 member 4): S65 (neXtProt); T49 (neXtProt); PMID 21317537, 23431199
- STK39 (serine/threonine kinase 39): T231 (neXtProt); T235 (neXtProt); PMID 16382158, 16950202
